Organism: Klebsiella pneumoniae

Member: UDP-glucose:undecaprenyl-phosphate glucose-1-phosphate transferase, UniProt Q48460, EC 2.7.8.31
  di-trans,octa-cis-undecaprenyl phosphate + UDP-alpha-D-glucose = alpha-D-glucosyl di-trans,octa-cis-undecaprenyl diphosphate + UMP [RHEA:28126]
  Location: Cell inner membrane; Multi-pass membrane protein
  Function: Is likely the initiating enzyme for the K2 capsular polysaccharide synthesis. Catalyzes the transfer of the glucose-1-phosphate moiety from UDP-Glc onto the carrier lipid undecaprenyl phosphate (C55-P), forming a phosphoanhydride bond yielding to glucosyl-pyrophosphoryl-undecaprenol (Glc-PP-C55) (By similarity).
Member: UTP--glucose-1-phosphate uridylyltransferase, gene galF, UniProt Q48447, EC 2.7.7.9
  alpha-D-glucose 1-phosphate + UTP + H(+) = UDP-alpha-D-glucose + diphosphate [RHEA:19889]
Member: Phosphomannomutase, gene manB, UniProt Q48463, EC 5.4.2.8
  alpha-D-mannose 1-phosphate = D-mannose 6-phosphate [RHEA:11140]
  Cofactors: Mg(2+)
  Function: Involved in the biosynthesis of the K2 capsular polysaccharide biosynthesis.

Pathway: capsule polysaccharide biosynthesis (capsule biogenesis) in Klebsiella pneumoniae.
